Pathway figure: Nuclear factor kappa B (NF‐KB) signaling by N‐myc downstream‐regulated gene 2 (NDRG2)/protein phosphatase 2A (PP2A) complex
Paper: Pathophysiological significance of N‐myc downstream‐regulated gene 2 in cancer development through protein phosphatase 2A phosphorylation regulation. Kazuhiro Morishita, et al. Cancer Sci. 2021 Jan;112(1):22-30. PMC7780046, F3
Text mining of the figure suggests these Homo sapiens genes: LTBR, CD40, PTEN, NDRG2, RELA, RELB

Caption: Regulation of nuclear factor kappa B (NF‐κB) signaling by N‐myc downstream‐regulated gene 2 (NDRG2)/protein phosphatase 2A (PP2A) complex. A central signaling component of the non‐canonical pathway is NF‐κB‐inducing kinase (NIK) and the NDRG2/PP2A complex regulating the kinase activity of NIK by dephosphorylation reaction. Homeostatic activation of the NF‐κB signaling system is known to be important in the development of adult T‐cell leukemia/lymphoma (ATLL). The low expression of miR‐31 in ATLL cells, which is involved in the repression of NIK expression, leads to increase in NIK protein. In addition to this phenomenon, NIK is highly phosphorylated with high kinase activity due to low expression of NDRG2, and dysregulation of NDRG2/PP2A complex was found to be an important factor in activating the non‐canonical NF‐κB pathway. Moreover, the downregulation of NDRG2 expression also induces activation of the canonical NF‐κB pathway through activation of the IκB kinase (IKK) complex by constitutive activation of AKT, which is derived from the phosphorylation of PTEN caused by downregulation of NDRG2 in ATLL cells. Therefore, NDRG2 is one of the important regulatory factors of the NF‐κB pathway. This figure has been adapted from reference 15 with permission
